2-(S)-Hydroxypropyl-CoM (cpd08337) in ModelSEED biochemistry

formula C5H11O4S2, charge -1, mass 199.0; SMILES C[C@H](O)CSCCS(=O)(=O)[O-]; InChIKey QWNJCCLFGYAGRK-YFKPBYRVSA-M

Synonyms: (2S)-2-hydroxypropyl-CoM; (2S)-2-hydroxypropyl-coenzyme M; (S)-2-Hydroxypropyl-CoM; (S)-2-hydroxypropyl-coenzyme M; 2-{[(2S)-2-hydroxypropyl]sulfanyl}ethanesulfonate

KEGG C11498; MetaCyc 2-S-HYDROXYPROPYL-COM; ChEBI 58430

Consumed in:
- NAD + 2-(S)-Hydroxypropyl-CoM <=> NADH + H+ + 2-Oxopropyl-CoM (rxn03960, EC 1.1.1.269)
- 2-(S)-Hydroxypropyl-CoM <=> CoM + (S)-1,2-Epoxypropane (rxn04015, EC 4.4.1.23)